A biosynthetic gene cluster
Organism: Streptomyces armeniacus (NCBI taxon 83291)
Biosynthetic class: PKS
Locus: MF401191.1, positions 1270-53232
Annotation: completeness unknown, quality questionable.

Genes, in cluster order
- AWS21271.1: galactose oxidase
- AWS21272.1: glycosyl transferase. predicted role: biosynthetic, additional; domains Glycos_transf_2
- arm1 (AWS21273.1): two-component sensor histidine kinase. predicted role: regulatory
- arm2 (AWS21274.1): membrane antiporter. predicted role: transport
- arm3 (AWS21275.1): acyl-CoA dehydrogenase. predicted role: biosynthetic, additional; domains Acyl-CoA_dh_N, Acyl-CoA_dh_M, Acyl-CoA_dh_1
- arm4 (AWS21276.1): amino acid adenyltransferase. predicted role: biosynthetic, additional; amp-binding domain accepting proline (Structure-based inference [PMID 30747534]); domain order AMP-binding
- arm5 (AWS21277.1): FADH2-dependent halogenase. predicted role: biosynthetic, additional
- arm6 (AWS21278.1): type I polyketide synthase. predicted role: biosynthetic; domain order PKS_KS(Hybrid-KS) - PKS_AT - PKS_PP - PKS_KS(Hybrid-KS) - PKS_AT - PKS_DH - PKS_KR - PKS_PP
- arm7 (AWS21279.1): type I polyketide synthase. predicted role: biosynthetic; domain order PKS_KS(Hybrid-KS) - PKS_AT - PP-binding - TD
- arm8 (AWS21280.1): FADH2-dependent halogenase. predicted role: biosynthetic, additional; domains Trp_halogenase
- arm9 (AWS21281.1): FADH2-dependent halogenase. predicted role: biosynthetic, additional; domains Trp_halogenase
- arm10 (AWS21282.1): NADH-FMN oxidoreductase RutF. predicted role: biosynthetic, additional
- arm11 (AWS21283.1): acyl-CoA synthetase. predicted role: biosynthetic, additional; domain order CAL_domain
- arm12 (AWS21284.1): 3-oxoacyl-ACP synthase. predicted role: biosynthetic, additional; domains fabH
- arm13 (AWS21285.1): methylmalonyl-CoA carboxyltransferase. predicted role: biosynthetic, additional
- arm14 (AWS21286.1): hypothetical protein
- arm15 (AWS21287.1): monooxygenase. predicted role: biosynthetic, additional
- arm16 (AWS21288.1): N-methyltransferase
- arm17 (AWS21289.1): IS630 family transposase. predicted role: other
- arm18 (AWS21290.1): type I polyketide synthase. predicted role: biosynthetic; domain order PKS_KS(Hybrid-KS) - PKS_AT - PKS_KR
- arm19 (AWS21291.1): type II thioesterase. predicted role: biosynthetic, additional; domain order Thioesterase
- arm20 (AWS21292.1): proline carrier protein
- arm21 (AWS21293.1): FADH2-dependent halogenase. predicted role: biosynthetic, additional; domains Trp_halogenase
- arm22 (AWS21294.1): 4'-phosphopantetheinyl transferase. predicted role: biosynthetic, additional; domain order ACPS
- arm23 (AWS21295.1): acyl-CoA dehydrogenase
- arm24 (AWS21296.1): SARP family regulator. predicted role: regulatory
- arm25 (AWS21297.1): DNA-binding response regulator. predicted role: regulatory
- arm26 (AWS21298.1): membrane protein
- arm27 (AWS21299.1): TetR family transcriptional regulator. predicted role: regulatory

References: PMID 30747534

This cluster makes armeniaspirols (MIBiG BGC0001934).

Compounds
- armeniaspirols